Organism: Columba livia (Rock dove)

Sub-pathway: succinate from succinyl-CoA (ligase route)
Step 1 of 1: Succinate--CoA ligase [ADP-forming] subunit beta, mitochondrial, gene SUCLA2, UniProt Q9YI37, EC 6.2.1.5, 6.2.1.-, 6.2.1.9
  succinate + ATP + CoA = succinyl-CoA + ADP + phosphate [RHEA:17661] PMID:9765290
  (S)-malate + ATP + CoA = (S)-malyl-CoA + ADP + phosphate [RHEA:26193]
  Cofactors: Mg(2+)
  Location: Mitochondrion
  Evidence for the pathway: curator inference (PMID:9765290)
Step 1 of 1: Succinate--CoA ligase [ADP/GDP-forming] subunit alpha, mitochondrial, gene SUCLG1, UniProt Q9YGD2, EC 6.2.1.4, 6.2.1.5, 6.2.1.-, 6.2.1.9
  succinate + ATP + CoA = succinyl-CoA + ADP + phosphate [RHEA:17661] PMID:9765290
  GTP + succinate + CoA = succinyl-CoA + GDP + phosphate [RHEA:22120] PMID:9765290
  (S)-malate + ATP + CoA = (S)-malyl-CoA + ADP + phosphate [RHEA:26193]
  Location: Mitochondrion
  Evidence for the pathway: curator inference (PMID:9765290)
Step 1 of 1: Succinate--CoA ligase [GDP-forming] subunit beta, mitochondrial, gene SUCLG2, UniProt Q9YI36, EC 6.2.1.4, 6.2.1.-
  GTP + succinate + CoA = succinyl-CoA + GDP + phosphate [RHEA:22120] PMID:9765290
  Cofactors: Mg(2+)
  Location: Mitochondrion
  Evidence for the pathway: curator inference (PMID:9765290)

Pathway: tricarboxylic acid cycle (carbohydrate metabolism) in Columba livia (Rock dove).
